Compound: 3,4,5-Trimethoxyamphetamine
KEGG compound C22747
Also called: 3,4,5-Trimethoxy-alpha-methylphenethylamine; TMA

[Properties]
  Formula: C12H19NO3
  Exact mass: 225.1365
  Mol weight: 225.28

[Classification]
  Narcotics and psychotropics in Japan [br08308.html] > Narcotics by Cabinet Order Article 1 (163 substances)

[Cross-references]
  CAS: 1082-88-8
  PubChem: 497620102
